N1,N5,N10-Tricoumaroyl spermidine (cpd18051) in ModelSEED biochemistry

formula C34H37N3O6, charge 0; SMILES O=C(/C=C/c1ccc(O)cc1)NCCCCN(CCCNC(=O)/C=C/c1ccc(O)cc1)C(=O)/C=C/c1ccc(O)cc1; InChIKey PFDVWJCSCYDRMZ-AUCPOXKISA-N

Synonyms: tricoumaroyl spermidine

KEGG C18069; MetaCyc CPD-12212

Formed in:
- 3 4-Coumaroyl-CoA + Spermidine <=> 3 CoA + 3 H+ + N1,N5,N10-Tricoumaroyl spermidine (rxn15887, EC 2.3.1.-)
Consumed in:
- N1,N5,N10-Tricoumaroyl spermidine => N1,N5,N10-Tricaffeoyl spermidine (rxn15888, EC 1.14.13.-)
- 3 O2 + N1,N5,N10-Tricoumaroyl spermidine + 3 Donor-H2 <=> 3 H2O + N1,N5,N10-Tricaffeoyl spermidine + 3 Acceptor (rxn21585, EC 1.14.-.-)
- 3 O2 + N1,N5,N10-Tricoumaroyl spermidine + 3 Reduced flavin <=> 3 H2O + 3 H+ + 3 Flavin + N1,N5,N10-Tricaffeoyl spermidine (rxn42005)